DGKE (Homo sapiens): relations recorded in HumanCyc
The pairs below are inferred automatically from reactions and complexes. Any citations are for those, not for the pair itself.

DGKE catalyses a step that follows the step catalysed by CEL; LIPC; LIPE [PMID 8812477]; LIPF; LIPG; LPL; PLCB1 [PMID 1333955, 1374290, 1376928, 1599430, 1644792, 1705565 and 24 more]; PLCB2 [PMID 1333955, 1374290, 1376928, 1599430, 1644792, 1705565 and 24 more]; PLCB3 [PMID 1333955, 1374290, 1376928, 1599430, 1644792, 1705565 and 24 more]; PLCB4 [PMID 1333955, 1644792, 2175712, 2550068, 2841328, 7890667 and 16 more]; PLCD1 [PMID 1333955, 1644792, 2175712, 2550068, 2841328, 7890667 and 17 more]; PLCD3 [PMID 1333955, 1644792, 2175712, 2550068, 2841328, 7890667 and 16 more]; PLCD4; PLCE1 [PMID 1333955, 1644792, 2175712, 2550068, 2841328, 7890667 and 16 more]; PLCG1 [PMID 1333955, 1644792, 2175712, 2550068, 2841328, 7890667 and 16 more]; PLCG2 [PMID 1333955, 1374290, 1376928, 1599430, 1644792, 1705565 and 25 more]; PLCH1 [PMID 1333955, 1644792, 2175712, 2550068, 2841328, 7890667 and 16 more]; PLCH2 [PMID 1333955, 1644792, 2175712, 2550068, 2841328, 7890667 and 16 more]; PLCZ1 [PMID 1333955, 1644792, 2175712, 2550068, 2841328, 7890667 and 16 more]; PNLIP [PMID 10769148]; PNLIPRP2; PNLIPRP3; PNPLA2; PNPLA3; PNPLA4.
DGKE catalyses a step that follows the step catalysed by SAMD8; SGMS1 [PMID 17449912]; SGMS2 [PMID 2175712, 4339164, 4817756, 8626548, 11080611, 14685263 and 5 more].
DGKE catalyses a step that precedes the step catalysed by CDS1 [PMID 9115637]; CDS2 [PMID 9889000]; PCNA [PMID 9889000]; PROKR2 [PMID 9889000]; TMEM230 [PMID 9889000].
DGKE controls consumption of 1,2-diacyl-sn-glycerol [PMID 2175712, 8626548, 11080611, 18062770].
DGKE controls production of 1,2-diacyl-sn-glycerol 3-phosphate [PMID 2175712, 8626548, 11080611, 18062770].